# Histidine degradation, histidine => N-formiminoglutamate => glutamate
KEGG module M00045
Class: Pathway modules > Amino acid metabolism > Histidine metabolism

Reaction steps
(1) L-Histidine => Urocanate. L-Histidine <=> Urocanate + Ammonia (R01168, EC 4.3.1.3); catalysed by histidine ammonia-lyase (hutH, HAL, K01745). Genes: human HAL.
(2) Urocanate => 4-Imidazolone-5-propanoate. 4-Imidazolone-5-propanoate <=> Urocanate + H2O (R02914, EC 4.2.1.49); catalysed by urocanate hydratase (hutU, UROC1, K01712). Genes: human UROC1.
(3) 4-Imidazolone-5-propanoate => N-Formimino-L-glutamate. 4-Imidazolone-5-propanoate + H2O <=> N-Formimino-L-glutamate (R02288, EC 3.5.2.7); catalysed by imidazolonepropionase (hutI, AMDHD1, K01468). Genes: human AMDHD1.
(4) N-Formimino-L-glutamate => N-Formyl-L-glutamate. N-Formimino-L-glutamate + H2O <=> N-Formyl-L-glutamate + Ammonia (R02286, EC 3.5.3.13); catalysed by formimidoylglutamate deiminase (hutF, K05603).
(5) N-Formyl-L-glutamate => L-Glutamate. N-Formyl-L-glutamate + H2O <=> Formate + L-Glutamate (R00525, EC 3.5.1.68); catalysed by N-formylglutamate deformylase (hutG, K01458).
- Alternative to steps 4-5: N-Formimino-L-glutamate => L-Glutamate. N-Formimino-L-glutamate + H2O <=> L-Glutamate + Formamide (R02285, EC 3.5.3.8); catalysed by formiminoglutamase (hutG, K01479). Alternatively: 5-Formiminotetrahydrofolate + L-Glutamate <=> Tetrahydrofolate + N-Formimino-L-glutamate (R02287, EC 2.1.2.5); catalysed by glutamate formiminotransferase / 5-formyltetrahydrofolate cyclo-ligase (fctD, K00603), glutamate formiminotransferase / formiminotetrahydrofolate cyclodeaminase (FTCD, K13990). Genes: human FTCD.

Required orthologs, block by block
(1) histidine ammonia-lyase (hutH, HAL, K01745)
(2) urocanate hydratase (hutU, UROC1, K01712)
(3) imidazolonepropionase (hutI, AMDHD1, K01468)
(4) formiminoglutamase (hutG, K01479) or glutamate formiminotransferase / 5-formyltetrahydrofolate cyclo-ligase (fctD, K00603) or glutamate formiminotransferase / formiminotetrahydrofolate cyclodeaminase (FTCD, K13990) or [formimidoylglutamate deiminase (hutF, K05603), then N-formylglutamate deformylase (hutG, K01458)]

Logical definition
K01745 K01712 K01468 (K01479,K00603,K13990,(K05603 K01458))

Organisms with the complete set
- 4124 genomes: Bacteria 3526, Animals 535, Archaea 56, Protists 7
- Including Homo sapiens (human), Mus musculus (house mouse), Bacillus subtilis subsp. subtilis 168

Pathways
- Histidine metabolism (map00340)
- Metabolic pathways (map01100)
